Organism: Homo sapiens
Location: Nucleus speckle; Chromosome
General function: Involved in DNA binding
Specific function: Transcriptional repressor that binds CpG islands in promoters where the DNA is methylated at position 5 of cytosine within CpG dinucleotides. Binding is abolished by the presence of 7-mG that is produced by DNA damage by methylmethanesulfonate (MMS). Acts as transcriptional repressor and plays a role in gene silencing by recruiting AFT7IP, which in turn recruits factors such as the histone methyltransferase SETDB1. Probably forms a complex with SETDB1 and ATF7IP that represses transcription and couples DNA methylation and histone 'Lys-9' trimethylation. Isoform 1 and isoform 2 can also repress transcription from unmethylated promoters
Domains: MBD (PF01429), zf-CXXC (PF02008)

Associated metabolites:
Cytosine; CpG dinucleotides

Gene Ontology:
Component: organelle; membrane-bounded organelle; intracellular membrane-bounded organelle; nucleus
Function: nucleic acid binding; dna binding; ion binding; zinc ion binding; transition metal ion binding; binding; metal ion binding; cation binding

References:
PMID 15489334, PMID 19608861, PMID 18669648, PMID 19690332, PMID 17525332, PMID 16094384, PMID 15327775, PMID 17066076, PMID 15691849, PMID 12711603, PMID 9774669, PMID 10441743, PMID 19666599, PMID 14555760, PMID 9207790, PMID 10454587, PMID 14728690, PMID 10648624, PMID 12665582, PMID 12697822, PMID 14610093, PMID 16757475, PMID 10581239

Protein: Methyl-CpG-binding domain protein 1 (gene MBD1, UniProt Q9UIS9, HMDBP10775, locus 18q21); also called CXXC-type zinc finger protein 3, Methyl-CpG-binding protein MBD1, Protein containing methyl-CpG-binding domain 1